Stub1 (STIP1 homology and U-Box containing protein 1)
Mus musculus, PhosphoSitePlus regulatory sites

Protein type: Adaptor/scaffold; EC 6.3.2.-; EC 6.3.2.19; Ligase; UBIQUITIN LIGASE; Ubiquitin conjugating system; Ubiquitin ligase
UniProt: Q9WUD1

Modified sites with a known effect (1):
- S20 phosphorylation: LGTGGGGsPDKSPSA | function: molecular association, regulation; enzymatic activity, induced | process: apoptosis, induced | protein binding: IL32 (disrupted) | note: IL32-induced neuronal cell death; tAIF-mediated cell death in rotenone-treated cortical neurons, dysregulated Cdk5 activation | PMID 26206088; 29111393
